2-Oxoglutarate (cpd00024) in ModelSEED biochemistry (part 1 of 3)

formula C5H4O5, charge -2, mass 144.0; SMILES O=C([O-])CCC(=O)C(=O)[O-]; InChIKey KPGXRSRHYNQIFN-UHFFFAOYSA-L

Synonyms: 2-Ketoglutaric acid; 2-ketoglutarate; 2-ketoglutaric acid; 2-oxoglutaric acid; 2-oxopentanedioate; 2-oxopentanedioic acid, ion(2-); 2-oxopentanedionate; 2-oxopentanedionic acid

KEGG C00026; MetaCyc 2-KETOGLUTARATE; ChEBI 16810; BiGG akg

Formed in:
- NAD + 2 L-Glutamate <=> NADH + 2-Oxoglutarate + L-Glutamine + H+ (rxn00069, EC 1.4.1.14)
- NADP + 2 L-Glutamate <=> NADPH + 2-Oxoglutarate + L-Glutamine + H+ (rxn00085, EC 1.4.1.13)
- H2O + NAD + L-Glutamate <=> NADH + NH3 + 2-Oxoglutarate + H+ (rxn00182, EC 1.4.1.2, 1.4.1.3)
- H2O + NADP + L-Glutamate <=> NADPH + NH3 + 2-Oxoglutarate + H+ (rxn00184, EC 1.4.1.3, 1.4.1.4)
- H2O + O2 + L-Glutamate => NH3 + 2-Oxoglutarate + H2O2 (rxn00185, EC 1.4.3.11)
- H2O + NADP + 2,5-Dioxopentanoate => NADPH + 2-Oxoglutarate + 2 H+ (rxn00196, EC 1.2.1.26, 1.2.1.3)
- NADP + Isocitrate <=> NADPH + CO2 + 2-Oxoglutarate (rxn00198, EC 1.1.1.42)
- H+ + Oxalosuccinate => CO2 + 2-Oxoglutarate (rxn00199, EC 1.1.1.42, 4.1.1.-)
- H2O + 2-Oxoglutaramate <=> NH3 + 2-Oxoglutarate (rxn00200, EC 3.5.1.-, 3.5.1.111)
- H2O + 4-Oxoglutaramate => NH3 + 2-Oxoglutarate (rxn00201)
- CoA + H+ + Homocitrate <=> H2O + Acetyl-CoA + 2-Oxoglutarate (rxn00202, EC 2.3.3.14, 4.1.3.21)
- H2O + O2 + D-Glutamate => NH3 + 2-Oxoglutarate + H2O2 (rxn00210, EC 1.4.3.15, 1.4.3.7)
- 2 O2 + 3 H+ + 5-(2'-Carboxyethyl)-4,6-dihydroxypicolinate => NH3 + 2-Oxoglutarate + Oxaloacetate (rxn00261, EC 1.13.11.-)
- CO2 + 2-Hydroxy-3-oxoadipate <=> 2-Oxoglutarate + Glyoxalate + H+ (rxn00332, EC 2.2.1.5)
- H2O + NADP + D-Nopaline <=> NADPH + 2-Oxoglutarate + L-Arginine + H+ (rxn00403, EC 1.5.1.19)
- NAD + Isocitrate <=> NADH + CO2 + 2-Oxoglutarate (rxn00505, EC 1.1.1.286, 1.1.1.41)
- H2O + NAD + Saccharopine <=> NADH + 2-Oxoglutarate + L-Lysine + H+ (rxn00510, EC 1.5.1.7)
- H2O + NADP + Saccharopine <=> NADPH + 2-Oxoglutarate + L-Lysine + H+ (rxn00511, EC 1.5.1.8)
- H2O + N-Methyl-2-oxoglutaramate <=> 2-Oxoglutarate + Methanamine (rxn01161, EC 3.5.1.36)
- FAD + 2-Hydroxyglutarate <=> 2-Oxoglutarate + FADH2 (rxn02519, EC 1.1.99.2)
- CoA + H+ + (3S,4S)-3-Hydroxytetradecane-1,3,4-tricarboxylate <=> H2O + 2-Oxoglutarate + Lauroyl-CoA (rxn02721, EC 2.3.3.4)
- L-Glutamate + 3-Phosphonopyruvate <=> 2-Oxoglutarate + Phosphonoalanine (rxn02844, EC 2.6.1.-)
- L-Glutamate + dTDP-3-oxo-6-deoxy-D-glucose <=> 2-Oxoglutarate + dTDP-3-amino-3,6-dideoxy-D-glucose (rxn04285, EC 2.6.1.89)
- L-Glutamate + dTDP-3-oxo-4,6-dideoxy-D-glucose <=> 2-Oxoglutarate + dTDP-3-amino-3,4,6-trideoxy-D-glucose (rxn04288, EC 2.6.1.-)
- L-Glutamate + N2-Acetyl-L-aminoadipate semialdehyde <=> 2-Oxoglutarate + N2-Acetyl-L-lysine (rxn04659, EC 2.6.1.-)
- L-Glutamate + L-Aspartate4-semialdehyde <=> 2-Oxoglutarate + L-2,4-Diaminobutyrate (rxn04786, EC 2.6.1.-, 2.6.1.76)
- L-Glutamate + 3''-Deamino-3''-oxonicotianamine => 2-Oxoglutarate + Nicotianamine (rxn05037, EC 2.6.1.80)
- L-Glutamate + 4-methylthio 2-oxobutyrate <=> 2-Oxoglutarate + L-Methionine (rxn05108, EC 2.6.1.5, 2.6.1.57)
- 2-Oxoglutarate [outside] + H+ [outside] <=> 2-Oxoglutarate [inside] + H+ [inside] (rxn05493, EC 2.A.1.6.-)
- 2 L-Glutamate + Oxidizedferredoxin <=> 2-Oxoglutarate + L-Glutamine + 2 H+ + Reducedferredoxin (rxn05760, EC 1.4.7.1)
- NADP + 2 H+ + Oxalosuccinate <=> NADPH + CO2 + 2-Oxoglutarate (rxn05794, EC 1.1.1.42)
- (S)-2-Hydroxyglutarate + A <=> 2-Oxoglutarate + AH2 (rxn05805, EC 1.1.99.2)
- L-Glutamate + 3,4-Dihydro-2H-Pyrrole-2-carboxylate => 2-Oxoglutarate + Ornithine (rxn05886)
- CO2 + H+ + Succinyl-CoA + Reducedferredoxin <=> CoA + 2-Oxoglutarate + Oxidizedferredoxin (rxn05939, EC 1.2.7.3)
- L-Glutamate + 2-Oxo acid <=> 2-Oxoglutarate + alpha-Amino acid (rxn05977)
- L-Glutamate + UDP-L-Ara4O <=> 2-Oxoglutarate + UDP-L-Ara4N (rxn07474, EC 2.6.1.87, 2.6.1.92)
- 2-Oxoglutarate [inside] <=> 2-Oxoglutarate [outside] (rxn08096)
- L-Glutamate + UDP-4-keto-pyranose <=> 2-Oxoglutarate + uridine 5''-diphospho- (rxn09354)
- 2-Oxoglutarate [inside] + L-Malate [outside] <=> 2-Oxoglutarate [outside] + L-Malate [inside] (rxn09699)
- 2-Oxoglutarate [outside] + Oxaloglutarate [inside] <=> 2-Oxoglutarate [inside] + Oxaloglutarate [outside] (rxn09730)
- NAD + (S)-2-Hydroxyglutarate <=> NADH + 2-Oxoglutarate + H+ (rxn10432, EC 1.1.1.399, 1.1.1.95)
- L-Glutamate + N-acetyl-L-2-amino-6-oxopimelase <=> 2-Oxoglutarate + N-acetyl-LL-2,6-diaminopimelate (rxn11155)
- Pyruvate + L-Glutamate <=> 2-Oxoglutarate + D-Alanine (rxn11174)
- NAD + 2-Hydroxyglutarate <=> NADH + 2-Oxoglutarate + H+ (rxn11732, EC 1.1.1.95)
- 2 L-Glutamate + 2 Oxidizedferredoxin <=> 2-Oxoglutarate + L-Glutamine + 2 H+ + 2 Reducedferredoxin (rxn12822, EC 1.4.7.1)
- NAD + L-Glutamate + CMP-KDO <=> NADH + 2-Oxoglutarate + H+ + CMP-8-amino-3,8-dideoxy-D-manno-oct-2-ulosonic acid (rxn13680)
- Pyridoxal phosphate + L-Glutamate <=> 2-Oxoglutarate + Pyridoxamine phosphate (rxn13803)
- CO2 + H+ + Succinyl-CoA + 2 Reducedferredoxin <=> CoA + 2-Oxoglutarate + 2 Oxidizedferredoxin (rxn14048, EC 1.2.7.3)
- NADP + D-threo-Isocitric acid <=> NADPH + CO2 + 2-Oxoglutarate (rxn15022, EC 1.1.1.42)
- NADP + D-erythro-Isocitric acid <=> NADPH + CO2 + 2-Oxoglutarate (rxn15023, EC 1.1.1.42)
- NAD + D-threo-Isocitric acid <=> NADH + CO2 + 2-Oxoglutarate (rxn15056, EC 1.1.1.286, 1.1.1.41)
- NAD + D-erythro-Isocitric acid <=> NADH + CO2 + 2-Oxoglutarate (rxn15057, EC 1.1.1.286)
- NAD + (R)-2-Hydroxyglutarate <=> NADH + 2-Oxoglutarate + H+ (rxn15726, EC 1.1.1.95, 1.1.99.2)
- L-Glutamate + dTDP-4-oxo-2,3,6-trideoxy-D-glucose <=> 2-Oxoglutarate + dTDP-4-amino-2,3,4,6-tetradeoxy-D-glucose (rxn15872, EC 2.6.1.-, 2.6.1.110)
- L-Glutamate + LysW-gamma-L-alpha-aminoadipate 6-semialdehyde <=> 2-Oxoglutarate + LysW-gamma-L-lysine (rxn16620, EC 2.6.1.-, 2.6.1.ah)
- (S)-2-Hydroxyglutarate + Acceptor <=> 2-Oxoglutarate + Donor-H2 (rxn17388, EC 1.1.99.2)
- H2O + D-Nopaline + Acceptor <=> 2-Oxoglutarate + L-Arginine + Donor-H2 (rxn19374, EC 1.5.1.19)
- H2O + L-Glutamate + NAD-P-OR-NOP <=> NH3 + 2-Oxoglutarate + H+ + NADH-P-OR-NOP (rxn19826, EC 1.4.1.3)
- 2 L-Glutamate + 2 Oxidized-ferredoxins <=> 2-Oxoglutarate + L-Glutamine + 2 H+ + 2 Reduced-ferredoxins (rxn19828, EC 1.4.7.1)
- L-Glutamate + 2-Oxo-3-hydroxy-4-phosphobutanoate <=> 2-Oxoglutarate + 4-(Phosphonooxy)-L-threonine (rxn20631, EC 2.6.1.52)
- L-Glutamate + H+ + 1-keto-2-phosphorylethylphosphonate => 2-Oxoglutarate + 1-amino-2-phosphorylethylphosphonate (rxn22312, EC 2.6.1.-)
- L-Glutamate + GDP-2-acetamido-2,6-dideoxy-alpha-D-xylo-hexos-4-ulose <=> 2-Oxoglutarate + GDP-4-amino-4,6-dideoxy-alpha-D-N-acetylglucosamine (rxn22644)
- H2O + L-Glutamate + 2 Oxidized-ferredoxins <=> NH3 + 2-Oxoglutarate + 2 H+ + 2 Reduced-ferredoxins (rxn23227)
- H2O + 2-oxoglutaryl-CoA => CoA + 2-Oxoglutarate + H+ (rxn23383)
- O2 + S-Adenosyl-L-methionine + L-Glutamate + Gentamicin A2 => S-Adenosyl-homocysteine + 2-Oxoglutarate + H2O2 + H+ + Gentamicin A (rxn23487)
- O2 + L-Glutamate + H+ + Gentamicin X2 => 2-Oxoglutarate + H2O2 + JI-20A (rxn23490)
- O2 + L-Glutamate + H+ + G418 => 2-Oxoglutarate + H2O2 + JI-20B (rxn23492)
- ADP + Phosphate + 2 H+ + Oxalosuccinate <=> H2O + ATP + CO2 + 2-Oxoglutarate (rxn24940, EC 6.4.1.7)
- NAD + 2-HYDROXYGLUTARIC_ACID <=> NADH + 2-Oxoglutarate + H+ (rxn25052, EC 1.1.99.2)
- H2O + 2,5-Dioxopentanoate + NAD-P-OR-NOP <=> 2-Oxoglutarate + 2 H+ + NADH-P-OR-NOP (rxn25138, EC 1.2.1.26)
- O2 + (S)-2-Hydroxyglutarate => 2-Oxoglutarate + H2O2 (rxn26313, EC 1.1.3.15)
- H2O + L-Glutamate + NAD(P) <=> NH3 + 2-Oxoglutarate + NAD(P)H (rxn27885, EC 1.4.1.3)
- NAD + D-isocitrate <=> NADH + CO2 + 2-Oxoglutarate + 3 H+ (rxn27954, EC 1.1.1.41)
- NAD + Saccharopine => NADH + 2-Oxoglutarate + L-Lysine (rxn30566, EC 1.5.1.7-)
- NADP + Saccharopine => NADPH + 2-Oxoglutarate + L-Lysine (rxn30567, EC 1.5.1.8-)
- NAD + L-Glutamate => NADH + NH3 + 2-Oxoglutarate (rxn30678)
- NADP + L-Glutamate => NADPH + NH3 + 2-Oxoglutarate (rxn30679, EC 1.4.1.3, 1.4.1.4)
- NAD [inside] + D-threo-Isocitric acid [inside] <=> NADH [inside] + CO2 [outside] + 2-Oxoglutarate [inside] (rxn30716)
- L-Glutamate + tetrahydrodipicolinate => 2-Oxoglutarate + LL-2,6-Diaminopimelate (rxn30924)
- L-Glutamate + 3-Methyl-2-oxobutanoate <=> 2-Oxoglutarate + Valine (rxn33935, EC 2.6.1.42)
- NAD + L-Glutamate + 2-Isopropylmalate <=> NADH + CO2 + 2-Oxoglutarate + Leucine (rxn33936, EC 1.1.1.85, 2.6.1.42)
- Pyruvate + L-Glutamate <=> 2-Oxoglutarate + Alanine (rxn33940, EC 2.6.1.2)
- L-Glutamate + Oxaloacetate <=> 2-Oxoglutarate + Mitochindrial Aspartate (rxn33947, EC 2.6.1.1)
- L-Glutamate + Oxaloacetate <=> 2-Oxoglutarate + Aspartate (rxn33948, EC 2.6.1.1)
- L-Glutamate + Chloroplast Phenylpyruvate <=> 2-Oxoglutarate + Phenylalanine (rxn33963, EC 2.6.1.57)
- L-Glutamate + Prephenate <=> 2-Oxoglutarate + Arogenate (rxn33964, EC 2.6.1.57)
- 2 L-Glutamate + 2 Oxidizedferredoxin <=> 2-Oxoglutarate + 2 H+ + Glutamine + 2 Reducedferredoxin (rxn33968, EC 1.4.7.1)
- ATP + NADPH + Acetyl-CoA + 2 L-Glutamate <=> NADP + ADP + Phosphate + CoA + 2-Oxoglutarate + N-Acetylornithine (rxn33986, EC 1.2.1.38, 2.3.1.1)
- H2O + ATP + NADPH + Acetyl-CoA + 2 L-Glutamate <=> NADP + ADP + Phosphate + CoA + 2-Oxoglutarate + Acetate + Ornithine (rxn33990, EC 1.2.1.38, 2.3.1.11)
- L-Glutamate + imidazole acetol-phosphate <=> 2-Oxoglutarate + Histidonol Phosphate (rxn33999, EC 2.6.1.9)
- L-Glutamate [outside] + 2-Oxoglutarate [inside] <=> L-Glutamate [inside] + 2-Oxoglutarate [outside] (rxn34086)
- 2-Oxoglutarate [inside] + Na+ [inside] <=> 2-Oxoglutarate [outside] + Na+ [outside] (rxn34192)
- 2-Oxoglutarate [inside] + Citrate [outside] <=> 2-Oxoglutarate [outside] + Citrate [inside] (rxn34482)
- 2-Oxoglutarate [inside] + Isocitrate [outside] <=> 2-Oxoglutarate [outside] + Isocitrate [inside] (rxn34483)
- 2-Oxoglutarate [outside] + Oxaloacetate [inside] <=> 2-Oxoglutarate [inside] + Oxaloacetate [outside] (rxn34517)
- H2O + NAD + 2,5-Dioxopentanoate => NADH + 2-Oxoglutarate + 2 H+ (rxn37372, EC 1.2.1.26)
- L-Glutamate + dTDP-3-oxo-6-deoxy-alpha-D-glucose <=> 2-Oxoglutarate + dTDP-3-amino-3,6-dideoxy-D-glucose (rxn39717)
- L-Glutamate + dTDP-3-oxo-4,6-dideoxy-alpha-D-glucose <=> 2-Oxoglutarate + dTDP-3-amino-3,4,6-trideoxy-alpha-D-glucose (rxn39718)
- L-Glutamate + UDP-3-ketoglucose <=> 2-Oxoglutarate + UDP-kanosamine (rxn39733)
- H2O + L-Glutamate + 2 Oxidizedferredoxin <=> NH3 + 2-Oxoglutarate + 2 H+ + 2 Reducedferredoxin (rxn39998)
- L-Glutamate + UDP-2-acetamido-2-deoxy-alpha-D-ribo-hex-3-uluronate <=> 2-Oxoglutarate + UDP-2-acetamido-3-amino-2,3-dideoxy-alpha-D-glucuronate (rxn40033, EC 2.6.1.98)
- (R)-2-Hydroxyglutarate + A <=> 2-Oxoglutarate + AH2 (rxn40333, EC 1.1.99.39)
- L-Glutamate + formyl hopane <=> 2-Oxoglutarate + 35-aminobacteriohopane-32,33,34-triol (rxn41079)
- Pyruvate + (R)-2-Hydroxyglutarate <=> 2-Oxoglutarate + D-Lactate (rxn41213, EC 1.1.99.40)
- L-Glutamate + GDP-4-dehydro-D-rhamnose => H2O + 2-Oxoglutarate + H+ + 2-GDP-[(2S,3S,6R)-5-amino-6-methyl-3,6-dihydro-2H-pyran-3-ol] (rxn41620)
- H2O + N-(4-oxoglutaryl)-L-cysteinylglycine <=> 2-Oxoglutarate + Cys-Gly (rxn42246, EC 3.5.1.128)
- H2O + NAD + N-[(2S)-2-amino-2-carboxyethyl]-L-glutamate <=> NADH + 2-Oxoglutarate + H+ + L-2,3-Diaminopropionate (rxn42356, EC 1.5.1.51)
- 8 NADPH + L-Glutamate + 9 H+ + Glycocyamine + 2 Malonyl-acyl-carrierprotein- + Aminomalonyl-PCP <=> 6 H2O + 8 NADP + CO2 + 2-Oxoglutarate + 2 ACP + Loaded-GdnH (rxn42542)
- (R)-2-Hydroxyglutarate + Acceptor <=> 2-Oxoglutarate + Donor-H2 (rxn42903, EC 1.1.99.39)
- FAD + 2-HYDROXYGLUTARIC_ACID <=> 2-Oxoglutarate + FADH2 (rxn43543)
- L-Glutamate + CPD-15709 <=> 2-Oxoglutarate + 2-amino-2-deoxy-mannitol-6-phosphate (rxn45147)
- L-Glutamate + validone-7-phosphate <=> 2-Oxoglutarate + validamine 7-phosphate (rxn45255, EC 2.6.1.M1)
- H2O + NADP + pseudopaline <=> NADPH + 2-Oxoglutarate + 2 H+ + (2S)-2-amino-4-{[(1S)-1-carboxy-2-(1H-imidazol-4-yl)ethyl]amino}butanoate (rxn45895)
- H2O + L-Glutamate + 2 Acceptor + 8-carboxy-8-demethylriboflavin 5'-phosphate <=> CO2 + 2-Oxoglutarate + 2 Donor-H2 + 8-amino-8-demethylriboflavin 5'-phosphate (rxn46093)
- H2O + O2 + L-Glutamate + FMN + 3 Acceptor <=> CO2 + 2-Oxoglutarate + H+ + 3 Donor-H2 + 8-amino-8-demethylriboflavin 5'-phosphate (rxn46238, EC 2.6.1.114)
- L-Glutamate + GDP-4-dehydro-D-rhamnose <=> NH3 + 2-Oxoglutarate + GDP-4-dehydro-3,6-dideoxymannose (rxn46362, EC 4.2.1.168)
- L-Glutamate + (2R,4R,5R,6S)-2,4,5-trihydroxy-6-[(1S)-1-hydroxy-2-oxoethyl]oxane-2-carboxylate <=> 2-Oxoglutarate + 8-amino-3,8-dideoxy-D-manno-2-octulosonate (rxn47366, EC 2.6.1.109)
- Oxaloacetate + (R)-2-Hydroxyglutarate <=> 2-Oxoglutarate + D-Malate (rxn47593)
- 8 NADPH + L-Glutamate + 10 H+ + Carbamoylphosphate + Glycocyamine + 2 Malonyl-acyl-carrierprotein- + Aminomalonyl-PCP <=> 5 H2O + 8 NADP + Phosphate + CO2 + 2-Oxoglutarate + 3 ACP + (2S,3S,7R)-2,3-diamino-8-(1-carbamoyl-2-iminoimidazolidin-4-yl)-7-hydroxyoctanoate (rxn48391)
- 2 L-Glutamate + 2 oxidized [2Fe-2S]-[ferredoxin] <=> 2-Oxoglutarate + L-Glutamine + 2 H+ + 2 reduced [2Fe-2S]-[ferredoxin] (rxn48735)
- H2O + N-(4-carboxy-4-oxobutanoyl)-L-ethylglycylglycine <=> 2-Oxoglutarate + N-(2-aminobutanoyl)glycine (rxn49118)
- H+ + (S)-oxalosuccinate => CO2 + 2-Oxoglutarate (rxn49278)
- (S)-2-Hydroxyglutarate + Sulfur-Acceptors <=> 2-Oxoglutarate + 2 H+ + Donor-H2 (rxn49399)
- H2O + L-Glutamate + 2 oxidized [2Fe-2S]-[ferredoxin] <=> NH3 + 2-Oxoglutarate + 2 H+ + 2 reduced [2Fe-2S]-[ferredoxin] (rxn50058)
- CO2 + Succinate + Phosphonate => 2-Oxoglutarate + H2O2 + Phosphinate (rxn50613)
- (R)-2-Hydroxyglutarate + Sulfur-Acceptors <=> 2-Oxoglutarate + 2 H+ + Donor-H2 (rxn50789)
- NADP + (R)-2-Hydroxyglutarate <=> NADPH + 2-Oxoglutarate + H+ (rxn53096)
- NADP + 2-Hydroxyglutarate <=> NADPH + 2-Oxoglutarate + H+ (rxn53297)
- H2O + O2 + L-Glutamate + FMN + 3 Sulfur-Acceptors <=> CO2 + 2-Oxoglutarate + 7 H+ + 3 Donor-H2 + 8-amino-8-demethylriboflavin 5'-phosphate (rxn53804)
- H2O + L-Glutamate + 2 Sulfur-Acceptors + 8-carboxy-8-demethylriboflavin 5'-phosphate <=> CO2 + 2-Oxoglutarate + 4 H+ + 2 Donor-H2 + 8-amino-8-demethylriboflavin 5'-phosphate (rxn54041)
- (S)-2-Hydroxyglutarate + a_quinone <=> 2-Oxoglutarate + a quinol (rxn54521)
- H2O + NAD + pseudopaline <=> NADH + 2-Oxoglutarate + 2 H+ + (2S)-2-amino-4-{[(1S)-1-carboxy-2-(1H-imidazol-4-yl)ethyl]amino}butanoate (rxn54731)
- L-Glutamate + Glycerone-phosphate <=> 2-Oxoglutarate + (S)-serinol phosphate (rxn56736)
- (S)-2-Hydroxyglutarate + ETR-Quinones <=> 2-Oxoglutarate + ETR-Quinols (rxn57719)
- L-Glutamate + 6-N-(4'-dehydro-L-glycero-beta-D-manno-heptosyl)-adenine <=> 2-Oxoglutarate + 6-N-(4'-amino-L-glycero-beta-D-manno-heptosyl)-adenine (rxn58044)
- 8 NADPH + L-Glutamate + 10 H+ + 2 Malonyl-CoA + Aminomalonyl-PCP + guanidinoacetyl-[polyketide synthase] <=> 5 H2O + 8 NADP + 2 CoA + CO2 + 2-Oxoglutarate + ACP + Loaded-GdnH (rxn58051)
- L-Glutamate + ADP-6''-oxo-D-glycero-alpha-D-galacto-heptose <=> 2-Oxoglutarate + ADP-6''-amino-6''-deoxy-D-glycero-alpha-D-galacto-heptose (rxn58488)
- L-Glutamate + Pyruvophenone <=> 2-Oxoglutarate + Cathinone (rxn59506)
- L-Glutamate + myxochelin aldehyde intermediate <=> 2-Oxoglutarate + Myxochelin B (rxn59980)
Consumed in:
- 2-Oxoglutarate + L-Alanine <=> Pyruvate + L-Glutamate (rxn00191, EC 2.6.1.2)
- NADP + CoA + 2-Oxoglutarate <=> NADPH + CO2 + Succinyl-CoA (rxn00197, EC 1.2.1.52)
- 2-Oxoglutarate + H+ => CO2 + 4-Oxobutanoate (rxn00203, EC 4.1.1.71)
- 2-Oxoglutarate + L-Aspartate <=> L-Glutamate + Oxaloacetate (rxn00260, EC 2.6.1.1)
- 2-Oxoglutarate + Glycine <=> L-Glutamate + Glyoxalate (rxn00275, EC 2.6.1.4, 2.6.1.44)
- 2-Oxoglutarate + L-Lysine <=> L-Glutamate + Allysine (rxn00317, EC 2.6.1.36)
- 2-Oxoglutarate + TPP + H+ <=> CO2 + 3-Carboxy-1-hydroxypropyl-ThPP (rxn00441, EC 1.2.4.2)
- 2-Oxoglutarate + TPP + H+ <=> CO2 + Succinatesemialdehyde-thiamindiphosphateanion (rxn00442, EC 4.1.1.71)
- 2-Oxoglutarate + Ornithine <=> L-Glutamate + L-Glutamate5-semialdehyde (rxn00467, EC 2.6.1.13)
- 2-Oxoglutarate + Ornithine <=> H2O + L-Glutamate + H+ + 3,4-Dihydro-2H-Pyrrole-2-carboxylate (rxn00468, EC 2.6.1.13, 2.6.1.68)
- 2-Oxoglutarate + L-Tryptophan <=> L-Glutamate + Indolepyruvate (rxn00483, EC 2.6.1.27)
- 2-Oxoglutarate + L-Phenylalanine <=> L-Glutamate + Phenylpyruvate (rxn00493, EC 2.6.1.1, 2.6.1.5)
- 2-Oxoglutarate + L-Tyrosine <=> L-Glutamate + p-hydroxyphenylpyruvate (rxn00527, EC 2.6.1.1, 2.6.1.5)
- 2-Oxoglutarate + L-Cysteine <=> L-Glutamate + Mercaptopyruvate (rxn00647, EC 2.6.1.1, 2.6.1.3)
- 2-Oxoglutarate + beta-Alanine <=> L-Glutamate + 3-Oxopropanoate (rxn00657, EC 2.6.1.19, 2.6.1.55)
- 2-Oxoglutarate + L-Leucine <=> L-Glutamate + 4MOP (rxn00806, EC 2.6.1.42, 2.6.1.6)
- 2-Oxoglutarate + D-Alanine <=> Pyruvate + D-Glutamate (rxn00849, EC 2.6.1.21)
- 2-Oxoglutarate + Putrescine <=> L-Glutamate + 4-Aminobutanal (rxn00856, EC 2.6.1.29, 2.6.1.82)
- 2-Oxoglutarate + L-Histidine <=> L-Glutamate + Imidazole pyruvate (rxn00862, EC 2.6.1.38)
- 2-Oxoglutarate + L-Valine <=> L-Glutamate + 3-Methyl-2-oxobutanoate (rxn00903, EC 2.6.1.42, 2.6.1.6)
- O2 + 2-Oxoglutarate + L-Proline => CO2 + Succinate + trans-4-Hydroxy-L-proline (rxn00932, EC 1.14.11.2, 1.14.11.57)
- O2 + 2-Oxoglutarate + Thymine => CO2 + Succinate + 5-Hydroxymethyluracil (rxn01026, EC 1.14.11.6)
- 2-Oxoglutarate + Pyridoxamine phosphate <=> Pyridoxal phosphate + D-Glutamate (rxn01154, EC 2.6.1.54)
- 2-Oxoglutarate + D-Phenylalanine <=> Phenylpyruvate + D-Glutamate (rxn01156, EC 2.6.1.21)
- 2-Oxoglutarate + GABA <=> L-Glutamate + 4-Oxobutanoate (rxn01204, EC 2.6.1.19)
- 2-Oxoglutarate + Taurine <=> L-Glutamate + Sulfoacetaldehyde (rxn01233, EC 2.6.1.55)
- 2-Oxoglutarate + H+ + Lipoamide <=> CO2 + S-Succinyldihydrolipoamide (rxn01243, EC 1.2.4.2)
- O2 + 2-Oxoglutarate + Deoxyuridine => CO2 + Succinate + Uridine (rxn01369, EC 1.14.11.3)
- 2-Oxoglutarate + L-2-Aminoadipate <=> L-Glutamate + 2-Oxoadipate (rxn01423, EC 2.6.1.39)
- 2-Oxoglutarate + L-Kynurenine <=> L-Glutamate + 4-(2-Aminophenyl)-2,4-dioxobutanoate (rxn01435, EC 2.6.1.7)
- 2-Oxoglutarate + D-3-Amino-isobutanoate <=> L-Glutamate + 3-Oxo-2-methylpropanoate (rxn01481, EC 2.6.1.40)
- 2-Oxoglutarate + L-Dopa <=> L-Glutamate + 3-(3,4-Dihydroxyphenyl)pyruvate (rxn01496, EC 2.6.1.49)
- O2 + 2-Oxoglutarate + Taxifolin => H2O + CO2 + Succinate + Quercetin (rxn01559, EC 1.14.11.23)
- 2-Oxoglutarate + L-Isoleucine <=> L-Glutamate + 3MOP (rxn01575, EC 2.6.1.42)
- 2-Oxoglutarate + 5-Aminopentanoate <=> L-Glutamate + 5-Oxopentanoate (rxn01631, EC 2.6.1.48)
- 2-Oxoglutarate + N-Acetylornithine <=> L-Glutamate + 2-Acetamido-5-oxopentanoate (rxn01637, EC 2.6.1.11)
- O2 + 2-Oxoglutarate + gamma-butyrobetaine => CO2 + Succinate + Carnitine (rxn01727, EC 1.14.11.1)
- 2-Oxoglutarate + L-Cysteate <=> L-Glutamate + 3-Sulfopyruvate (rxn01757, EC 2.6.1.1)
- O2 + 2-Oxoglutarate + Naringenin => CO2 + Succinate + Aromadendrin (rxn01767, EC 1.14.11.9)
- O2 + 2-Oxoglutarate + Naringenin => H2O + CO2 + Succinate + H+ + Apigenin (rxn01768, EC 1.14.11.22)
- O2 + 2-Oxoglutarate + Deoxyuridine => CO2 + Succinate + Uracil + Deoxyribonolactone (rxn01801, EC 1.14.11.10)
- 2-Oxoglutarate + 3-Sulfinoalanine <=> L-Glutamate + 3-Sulfinopyruvate (rxn01906, EC 2.6.1.1)
- 2-Oxoglutarate + 5-Hydroxy-L-tryptophan <=> L-Glutamate + 5-Hydroxyindolepyruvate (rxn01947, EC 2.6.1.27)
- CoA + 2-Oxoglutarate + H+ + dTDP-4-acetamido-4,6-dideoxy-D-glucose <=> Acetyl-CoA + L-Glutamate + dTDP-4-oxo-6-deoxy-D-glucose (rxn01998, EC 2.6.1.33)
- 2-Oxoglutarate + dTDP-4-amino-4,6-dideoxy-D-glucose <=> L-Glutamate + dTDP-4-oxo-6-deoxy-D-glucose (rxn01999, EC 2.6.1.33)
- O2 + 2-Oxoglutarate + Gibberellin 1 => CO2 + Succinate + Gibberellin A8 (rxn02157, EC  1.14.11.13, 1.14.11.13)
- O2 + 2-Oxoglutarate + Gibberellin 20 => CO2 + Succinate + Gibberellin 1 (rxn02158, EC  1.14.11.15, 1.14.11.15)
- 2-Oxoglutarate + L-Norleucine <=> L-Glutamate + 2-Oxohexanoate (rxn02188, EC 2.6.1.67)
- 2-Oxoglutarate + Cephalosporin C <=> D-Glutamate + 7-(5-Carboxyl-5-oxopentanyl)aminocephalosporinate (rxn02197, EC 2.6.1.74)
- 2-Oxoglutarate + Aromatic amino acid <=> L-Glutamate + Aromatic oxo acid (rxn02236, EC 2.6.1.57)
- O2 + 2-Oxoglutarate + Aromadendrin => H2O + CO2 + Succinate + H+ + Luteolin (rxn02241, EC 1.14.11.23)
- 2-Oxoglutarate + L-Diiodotyrosine <=> L-Glutamate + 3,5-Diiodo-4-hydroxyphenylpyruvate (rxn02294, EC 2.6.1.24)
- 2-Oxoglutarate + (S)-3-Hydroxybutanoate <=> Acetoacetate + (R)-2-Hydroxyglutarate (rxn02306, EC 1.1.99.24)
- 2-Oxoglutarate + L-histidinol-phosphate <=> L-Glutamate + imidazole acetol-phosphate (rxn02320, EC 2.6.1.9)
- 2-Oxoglutarate + Ornithine <=> L-Glutamate + 2-Oxo-5-aminovalerate (rxn02325, EC 2.6.1.8)
- 2-Oxoglutarate + 4-Hydroxy-L-glutamate <=> L-Glutamate + 4-Hydroxy-2-oxoglutarate (rxn02339, EC 2.6.1.23)
- O2 + 2-Oxoglutarate + N6,N6,N6-Trimethyl-L-lysine => CO2 + Succinate + 3-Hydroxy-N6,N6,N6-trimethyl-L-lysine (rxn02469, EC 1.14.11.8)
- O2 + 2-Oxoglutarate + Eriodictyol => H2O + CO2 + Succinate + H+ + Luteolin (rxn02564, EC 1.14.11.22, 1.14.20.5)
- O2 + 2-Oxoglutarate + Eriodictyol => CO2 + Succinate + Taxifolin (rxn02602, EC 1.14.11.9)
- O2 + 2-Oxoglutarate + (6S)-Hydroxyhyoscyamine => H2O + CO2 + Succinate + H+ + Scopolamine (rxn02654, EC 1.14.11.14, 1.14.20.13)
- O2 + 2-Oxoglutarate + Gibberellin A44 diacid => H2O + CO2 + Succinate + Gibberellin 19 (rxn02697, EC 1.14.11.12)
- O2 + 2-Oxoglutarate + Gibberellin 20 => CO2 + Succinate + Gibberellin A29 (rxn02699, EC 1.14.11.-, 1.14.11.13)
- O2 + 2-Oxoglutarate + Daturine => CO2 + Succinate + (6S)-Hydroxyhyoscyamine (rxn02702, EC 1.14.11.11)
- 2-Oxoglutarate + T3 <=> L-Glutamate + 3,5,3'-Triiodothyropyruvate (rxn02778, EC 2.6.1.26)
- 2-Oxoglutarate + 6-Acetamido-3-aminohexanoate <=> L-Glutamate + 6-Acetamido-3-oxohexanoate (rxn02829, EC 2.6.1.65)
- 2-Oxoglutarate + N6-Acetyl-L-lysine <=> L-Glutamate + 2-Oxo-6-acetamidocaproate (rxn02830, EC 2.6.1.-, 2.6.1.65)
- 2-Oxoglutarate + 3-Hydroxy-L-kynurenine <=> L-Glutamate + 4-(2-Amino-3-hydroxyphenyl)-2,4-dioxobutanoate (rxn02912, EC 2.6.1.7)
- 2-Oxoglutarate + phosphoserine <=> L-Glutamate + 3-Phosphonooxypyruvate (rxn02914, EC 2.6.1.52)
- 2-Oxoglutarate + L-3-Amino-isobutyrate <=> L-Glutamate + 3-Oxo-2-methylpropanoate (rxn02926, EC 2.6.1.22)
- 2-Oxoglutarate + N2-Succinyl-L-ornithine <=> L-Glutamate + N-Succinyl-L-glutamate 5-semialdehyde (rxn02944, EC 2.6.1.13, 2.6.1.81)
- 2-Oxoglutarate + D-4-Hydroxyphenylglycine <=> L-Glutamate + 4-Hydroxybenzoylformate (rxn02956, EC 2.6.1.72)
- 2-Oxoglutarate + L-threo-3-Methylaspartate <=> L-Glutamate + Methyloxaloacetate (rxn02976)
- O2 + 2-Oxoglutarate + cis-3,4-Leucopelargonidin => 2 H2O + CO2 + Succinate + Pelargonidin (rxn02979, EC 1.14.11.-, 1.14.11.19)
- 2-Oxoglutarate + S-(4-Bromophenyl)-L-cysteine <=> L-Glutamate + S-(4-Bromophenyl)-mercaptopyruvate (rxn03013, EC 2.6.1.75)
- 2-Oxoglutarate + dTDP-4-amino-4,6-dideoxy-D-galactose <=> L-Glutamate + dTDP-4-oxo-6-deoxy-D-glucose (rxn03066, EC 2.6.1.-, 2.6.1.33)
- 2-Oxoglutarate + N-acetyl-LL-2,6-diaminopimelate <=> L-Glutamate + L-2-Acetamido-6-oxopimelate (rxn03086, EC 2.6.1.-)
- 2-Oxoglutarate + N-Succinyl-L-2,6-diaminopimelate <=> L-Glutamate + N-Succinyl-L-2-amino-6-oxopimelate (rxn03087, EC 2.6.1.17)
- 2-Oxoglutarate + UDP-2-acetamido-4-amino-2,4,6-trideoxyglucose <=> L-Glutamate + UDP-2-acetamido-4-dehydro-2,6-dideoxyglucose (rxn03122, EC 2.6.1.34, 2.6.1.91)
- O2 + 2-Oxoglutarate + Resivit => 2 H2O + CO2 + Succinate + H+ + IdB 1027 (rxn03411, EC 1.14.11.-, 1.14.11.19)
- O2 + 2-Oxoglutarate + Leucodelphinidin => 2 H2O + CO2 + Succinate + H+ + Ephdine (rxn03412, EC 1.14.11.-, 1.14.11.19)
- O2 + 2-Oxoglutarate + Dihydrotricetin => CO2 + Succinate + Ampelopsin (rxn03414, EC 1.14.11.9)
- 2-Oxoglutarate + 4-(Phosphonooxy)-threonine <=> L-Glutamate + 2-Oxo-3-hydroxy-4-phosphobutanoate (rxn03445, EC 2.6.1.52)
- O2 + 2-Oxoglutarate + Gibberellin A53 => CO2 + Succinate + Gibberellin A44 diacid (rxn03453, EC 1.14.11.-, 1.14.11.12)
- 2 2-Oxoglutarate + Penicillin N => H2O + 2 CO2 + 2 Succinate + Deacetylcephalosporin C (rxn03543)
- O2 + 2-Oxoglutarate + DAOC => CO2 + Succinate + Deacetylcephalosporin C (rxn03544, EC 1.14.11.26)
- O2 + 2-Oxoglutarate + Penicillin N => H2O + CO2 + Succinate + DAOC (rxn03613, EC 1.14.20.1)
- O2 + 2-Oxoglutarate + O-Carbamoyl-deacetylcephalosporin C => CO2 + Succinate + 7a-Hydroxy-o-carbamoyl-deacetylcephalosporin C (rxn03614)
- O2 + 2-Oxoglutarate + Taurine => CO2 + Succinate + Sulfite + Aminoacetaldehyde (rxn03630, EC 1.14.11.17)
- O2 + 2-Oxoglutarate + 2,4-D => CO2 + Succinate + Glyoxalate + 2,4-Dichlorophenol (rxn03719, EC 1.14.11.-)
- O2 + 2-Oxoglutarate + Deoxyamidinoproclavaminate => CO2 + Succinate + Amidinoproclavaminate (rxn03763, EC 1.14.11.21)
- O2 + 2-Oxoglutarate + Proclavaminate => H2O + CO2 + Succinate + Dihydroclavaminate (rxn03765, EC 1.14.11.21)
- O2 + 2-Oxoglutarate + Dihydroclavaminate => H2O + CO2 + Succinate + Clavaminate (rxn03766, EC 1.14.11.21)
- 2-Oxoglutarate + Epsilcapramine <=> L-Glutamate + 6-Oxohexanoate (rxn03797, EC 2.6.1.-, 2.6.1.af)
- O2 + 2-Oxoglutarate + Phytanoyl-CoA => CO2 + Succinate + 2-Hydroxyphytanoyl-CoA (rxn03988, EC 1.14.11.18)
- O2 + 2-Oxoglutarate + Resivit => H2O + CO2 + Succinate + Taxifolin (rxn03989, EC 1.14.11.19)
- 2-Oxoglutarate + PM <=> D-Glutamate + Pyridoxal (rxn04071, EC 2.6.1.54)
- O2 + 2-Oxoglutarate + Deacetoxyvindoline => CO2 + Succinate + Deacetylvindoline (rxn04088, EC 1.14.11.20)
- O2 + 2-Oxoglutarate + Gibberellin A12 => CO2 + Succinate + Gibberellin A15 open lactone (rxn04195, EC 1.14.11.-, 1.14.11.12)
- O2 + 2-Oxoglutarate + Gibberellin A15 open lactone => H2O + CO2 + Succinate + Gibberellin A24 (rxn04196, EC 1.14.11.-, 1.14.11.12)
- O2 + 2-Oxoglutarate + Gibberellin A24 => CO2 + Succinate + Gibberellin A36 (rxn04208, EC 1.14.11.-)
- O2 + 2-Oxoglutarate + Gibberellin A9 => CO2 + Succinate + Gibberellin A4 (rxn04209, EC 1.14.11.-, 1.14.11.15)
- O2 + 2-Oxoglutarate + Gibberellin A9 => CO2 + Succinate + Gibberellin A51 (rxn04210, EC 1.14.11.-, 1.14.11.13)
- O2 + 2-Oxoglutarate + Gibberellin A4 => CO2 + Succinate + Gibberellin A34 (rxn04211, EC 1.14.11.-, 1.14.11.13)
- O2 + 2-Oxoglutarate + Ampelopsin => H2O + CO2 + Succinate + H+ + Myricetin (rxn04394, EC 1.14.11.23, 1.14.20.6)
- O2 + 2-Oxoglutarate + cis-3,4-Leucopelargonidin => H2O + CO2 + Succinate + Aromadendrin (rxn04395, EC 1.14.11.19)
- O2 + 2-Oxoglutarate + Dihydrotricetin => H2O + CO2 + Succinate + H+ + Tricetin (rxn04406, EC 1.14.11.22)
- 2-Oxoglutarate + H+ + Isochorismate => CO2 + Pyruvate + SHCHC (rxn04675, EC 2.5.1.64, 4.1.1.71)
- O2 + 2-Oxoglutarate + Gibberellin 44 => CO2 + Succinate + H+ + Gibberellin 19 (rxn04965, EC 1.14.11.12)
- O2 + 2-Oxoglutarate + 2'-Deoxymugineic acid => CO2 + Succinate + Mugineic acid (rxn04966, EC 1.14.11.24)
- O2 + 2-Oxoglutarate + Mugineic acid => CO2 + Succinate + 3-Epihydroxymugineic acid (rxn04967, EC 1.14.11.25)
- O2 + 2-Oxoglutarate + 2'-Deoxymugineic acid => CO2 + Succinate + 3-Epihydroxy-2'-deoxymugineic acid (rxn04968, EC 1.14.11.25)
- 2-Oxoglutarate + Pretyrosine <=> L-Glutamate + Prephenate (rxn05036, EC 2.6.1.79)
- O2 + 2-Oxoglutarate + Flavanone => CO2 + Succinate + Dihydroflavonol (rxn05073, EC 1.14.11.9)
- O2 + 2-Oxoglutarate + Resivit => H2O + CO2 + Succinate + cis-Dihydroquercetin (rxn05094, EC 1.14.11.19)
- O2 + 2-Oxoglutarate + Flavanone => H2O + CO2 + Succinate + Flavone (rxn05095, EC 1.14.11.22)
- O2 + 2-Oxoglutarate + Dihydroflavonol => H2O + CO2 + Succinate + Flavonol (rxn05096, EC 1.14.11.23)
- 2-Oxoglutarate + D-Lysine <=> 2-Oxo-6-aminocaproate + D-Amino acid (rxn06264, EC 2.6.1.21)
- O2 + 2-Oxoglutarate + Procollagen L-proline <=> CO2 + Succinate + Procollagen trans-3-hydroxy-L-proline (rxn06345, EC 1.14.11.7)
- O2 + 2-Oxoglutarate + Procollagen L-proline <=> CO2 + Succinate + Procollagen trans-4-hydroxy-L-proline (rxn06346, EC 1.14.11.2)
- O2 + 2-Oxoglutarate + Protein lysine <=> CO2 + Succinate + 5-Hydroxylysine (rxn06370, EC 1.14.11.4)
- O2 + 2-Oxoglutarate + Peptide L-aspartate <=> CO2 + Succinate + Peptide 3-hydroxy-L-aspartate (rxn06576, EC 1.14.11.16)
- 2-Oxoglutarate + 5-Hydroxykynurenine <=> 4-(2-Amino-5-hydroxyphenyl)-2,4-dioxobutanoate + Amino acid (rxn06810, EC 2.6.1.27)
- 2 O2 + 2 2-Oxoglutarate + Penicillin N => H2O + 2 CO2 + 2 Succinate + Deacetylcephalosporin C (rxn06888)
- 2-Oxoglutarate + alpha,omega-Diamine <=> L-Glutamate + omega-Aminoaldehyde (rxn07225, EC 2.6.1.29)
- 2-Oxoglutarate + LL-2,6-Diaminopimelate => H2O + L-Glutamate + H+ + tetrahydrodipicolinate (rxn07441, EC 2.6.1.83)
- O2 + 2-Oxoglutarate + Pinocembrin => CO2 + Succinate + Pinobanksin (rxn07783, EC 1.14.11.9)
- O2 + 2-Oxoglutarate + Liquiritigenin => CO2 + Succinate + Garbanzol (rxn07786, EC 1.14.11.9)
- O2 + 2-Oxoglutarate + Butin => CO2 + Succinate + Fustin (rxn07787, EC 1.14.11.9)
- O2 + 2-Oxoglutarate + Ectoine => CO2 + Succinate + 5-Hydroxyectoine (rxn07840, EC 1.14.11.-, 1.14.11.55)
- O2 + 2-Oxoglutarate + Pinocembrin => H2O + CO2 + Succinate + H+ + Chrysin (rxn07870, EC 1.14.11.22)
- O2 + 2-Oxoglutarate + Pinobanksin => H2O + CO2 + Succinate + H+ + Galangin (rxn07871, EC 1.14.11.23)
- NAD + CoA + 2-Oxoglutarate <=> NADH + CO2 + Succinyl-CoA (rxn08094, EC 1.2.1.M9, 1.2.4.2)
- Acetyl-CoA + 2-Oxoglutarate <=> CoA + H+ + trans-homoaconitate (rxn10434, EC 4.1.3.-)
- 2-Oxoglutarate + L-Glutamine + coenzyme ferredoxin 420-2 (reduced) <=> 2 L-Glutamate + coenzyme ferredoxin 420-2 (oxidized) (rxn10535)
- CoA + 2-Oxoglutarate + 2 ferredoxin (oxidized) 2[4Fe-4S] <=> CO2 + H+ + Succinyl-CoA + 2 ferredoxin (reduced) 2[4Fe-4S] (rxn10585)
- H2O + FAD + 2-Oxoglutarate => CO2 + Succinate + FADH2 (rxn11004)
- 2-Oxoglutarate + L-Valine <=> L-Glutamate + M_2_Keto_isovalerate (rxn11388)
- 2-Oxoglutarate + H+ + Isochorismate <=> CO2 + 2-Succinyl-5-enolpyruvyl-6-hydroxy-3-cyclohexene-1-carboxylate (rxn11702, EC 2.2.1.9)
- ATP + 2-Oxoglutarate + H2CO3 <=> ADP + Phosphate + H+ + Oxalosuccinate (rxn11735, EC 6.4.1.7)
- 2-Oxoglutarate + Isoniazid => H2O + Isoniazid alpha-ketoglutaric acid (rxn11782)